cyazofamid
Mus musculus, Comparative Toxicogenomics Database, MeSH C465366

Effects on cell and tissue processes:
- cyazofamid promotes the reaction [[[Dexamethasone co-treated with 1-Methyl-3-isobutylxanthine co-treated with INS1 protein] affects cellular lipid metabolic process] which results in increased abundance of Lipids], in 3T3-L1 Cells (PMID 34323617)
- cyazofamid promotes the reaction [[[Dexamethasone co-treated with 1-Methyl-3-isobutylxanthine co-treated with INS1 protein] affects cellular lipid metabolic process] which results in increased abundance of Lipids], in Skull, Bone Marrow, Stromal Cells, Cell Line (PMID 34323617)
